Cell type: Epidermis, shoot apex
Species: Zea_mays
Database: GreenCells
Tissue: shoot apex

Published markers (6):
- Zm00001d034506:  -; https://doi.org/10.1073%2Fpnas.2018788117
- Zm00001d023343:  -; https://doi.org/10.1073%2Fpnas.2018788117
- Zm00001d030069:  -; https://doi.org/10.1073%2Fpnas.2018788117
- Zm00001d042217:  -; https://doi.org/10.1073%2Fpnas.2018788117
- Zm00001d032728:  -; https://doi.org/10.1073%2Fpnas.2018788117
- Zm00001d031636:  -; https://doi.org/10.1073%2Fpnas.2018788117
